ALOX5AP: innate immunity interactions
Curated in InnateDB. Organism: Homo sapiens.

ALOX5AP interacts with CEBPA (physical association; ALOX5AP dna). chromatin immunoprecipitation assay, monocyte, peripheral blood, PMID 12571239; unspecified method, PMID 12571239; electrophoretic mobility supershift assay, monocyte, peripheral blood, PMID 12571239
ALOX5AP interacts with CEBPD (physical association; ALOX5AP dna). unspecified method, PMID 12571239; chromatin immunoprecipitation assay, monocyte, peripheral blood, PMID 12571239; electrophoretic mobility supershift assay, monocyte, peripheral blood, PMID 12571239
ALOX5AP physically interacts with ALOX5 (physical interaction; ALOX5AP dna). pull down, PMID 19233132
ALOX5AP physically interacts with LTC4S (physical interaction; ALOX5AP dna). pull down, PMID 19233132
CEBPE interacts with ALOX5AP (physical association; ALOX5AP dna). unspecified method, PMID 12571239; chromatin immunoprecipitation assay, monocyte, peripheral blood, PMID 12571239; electrophoretic mobility supershift assay, monocyte, peripheral blood, PMID 12571239